RHEA:46096: 3-phenylpropanoyl-CoA + 3 malonyl-CoA + 3 H(+) = dihydropinosylvin + 4 CO2 + 4 CoA

Left side:
- 3-phenylpropanoyl-CoA [3-phenylpropanoyl-CoA(4−)]: CHEBI:85676; formula C30H40N7O17P3S, charge -4; SMILES CC(C)(COP(=O)([O-])OP(=O)([O-])OC[C@H]1O[C@@H](n2cnc3c(N)ncnc32)[C@H](O)[C@@H]1OP(=O)([O-])[O-])[C@@H](O)C(=O)NCCC(=O)NCCSC(=O)CCc1ccccc1
- 3 x malonyl-CoA [malonyl-CoA(5−)]: CHEBI:57384; formula C24H33N7O19P3S, charge -5; SMILES CC(C)(COP(=O)([O-])OP(=O)([O-])OC[C@H]1O[C@@H](n2cnc3c(N)ncnc32)[C@H](O)[C@@H]1OP(=O)([O-])[O-])[C@@H](O)C(=O)NCCC(=O)NCCSC(=O)CC(=O)[O-]
- 3 x H(+) [hydron]: CHEBI:15378; formula H, charge 1; SMILES [H+]
Right side:
- dihydropinosylvin: CHEBI:4579; formula C14H14O2, charge 0; SMILES Oc1cc(O)cc(CCc2ccccc2)c1
- 4 x CO2 [carbon dioxide]: CHEBI:16526; formula CO2, charge 0; SMILES O=C=O
- 4 x CoA [coenzyme A(4−)]: CHEBI:57287; formula C21H32N7O16P3S, charge -4; SMILES CC(C)(COP(=O)([O-])OP(=O)([O-])OC[C@H]1O[C@@H](n2cnc3c(N)ncnc32)[C@H](O)[C@@H]1OP(=O)([O-])[O-])[C@@H](O)C(=O)NCCC(=O)NCCS
Reaction SMILES (left to right): CC(C)(COP(=O)([O-])OP(=O)([O-])OC[C@H]1O[C@@H](N2C=NC3=C(N)N=CN=C32)[C@H](O)[C@@H]1OP(=O)([O-])[O-])[C@@H](O)C(=O)NCCC(=O)NCCSC(=O)CCC1=CC=CC=C1.CC(C)(COP(=O)([O-])OP(=O)([O-])OC[C@H]1O[C@@H](N2C=NC3=C2N=CN=C3N)[C@H](O)[C@@H]1OP(=O)([O-])[O-])[C@@H](O)C(=O)NCCC(=O)NCCSC(=O)CC(=O)[O-].CC(C)(COP(=O)([O-])OP(=O)([O-])OC[C@H]1O[C@@H](N2C=NC3=C2N=CN=C3N)[C@H](O)[C@@H]1OP(=O)([O-])[O-])[C@@H](O)C(=O)NCCC(=O)NCCSC(=O)CC(=O)[O-].CC(C)(COP(=O)([O-])OP(=O)([O-])OC[C@H]1O[C@@H](N2C=NC3=C2N=CN=C3N)[C@H](O)[C@@H]1OP(=O)([O-])[O-])[C@@H](O)C(=O)NCCC(=O)NCCSC(=O)CC(=O)[O-].[H+].[H+].[H+]>>OC1=CC(O)=CC(CCC2=CC=CC=C2)=C1.O=C=O.O=C=O.O=C=O.O=C=O.CC(C)(COP(=O)([O-])OP(=O)([O-])OC[C@H]1O[C@@H](N2C=NC3=C2N=CN=C3N)[C@H](O)[C@@H]1OP(=O)([O-])[O-])[C@@H](O)C(=O)NCCC(=O)NCCS.CC(C)(COP(=O)([O-])OP(=O)([O-])OC[C@H]1O[C@@H](N2C=NC3=C2N=CN=C3N)[C@H](O)[C@@H]1OP(=O)([O-])[O-])[C@@H](O)C(=O)NCCC(=O)NCCS.CC(C)(COP(=O)([O-])OP(=O)([O-])OC[C@H]1O[C@@H](N2C=NC3=C2N=CN=C3N)[C@H](O)[C@@H]1OP(=O)([O-])[O-])[C@@H](O)C(=O)NCCC(=O)NCCS.CC(C)(COP(=O)([O-])OP(=O)([O-])OC[C@H]1O[C@@H](N2C=NC3=C2N=CN=C3N)[C@H](O)[C@@H]1OP(=O)([O-])[O-])[C@@H](O)C(=O)NCCC(=O)NCCS
Status: approved, chemically balanced.
Cross-references: MetaCyc RXN-7611

Enzymes curated in Swiss-Prot (3 proteins, 2 organisms):
- Pinus strobus (Eastern white pine): STS1, Pinosylvin synthase 1 (P48407; experimental; PMID:7698342); STS2, Pinosylvin synthase 2 (P48408; experimental; PMID:7698342)
- Pinus sylvestris (Scotch pine): Pinosylvin synthase (Q02323; experimental; PMID:1426272)

Literature: PMID:1426272, PMID:15380179, PMID:7698342, PMID:1536925
